OptFlux repository model iAC560: *Amino Acid Degradation
Organism: Leishmania major strain Friedlin
2 reactions.

1. Methylmalonate (MMCSm)
   CoA + H + Methylmalonate → H2O + R Methylmalonyl CoA  (mitochondria)

2. 2-oxo-4-methyl-3-carboxypentanoate decarboxylation (OMCDCm), EC 1.1.1.85
   3 Carboxy 4 methyl 2 oxopentanoate + H → 4 Methyl 2 oxopentanoate + CO2  (mitochondria)